Reaction: butanoate + homoserine lactone = (+)-a(S)-butyr-amido-r-butyrolactone + H2O
Not balanced or not checked.
Compounds:
- butanoate (MNXM458; chebi:17968), C4H7O2, charge -1, SMILES CCCC(=O)[O-]
- homoserine lactone (MNXM7437; seedM:cpd16660)
- (+)-a(S)-butyr-amido-r-butyrolactone (MNXM587503; chebi:177513), C8H13NO3, charge 0, SMILES CCCC(=O)N[C@H]1CCOC1=O
- H2O (WATER; mnx:WATER), H2O, charge 0, SMILES [H]O[H]

The same reaction in each source database:
- ModelSEED: H2O + N-Butyryl-L-homoserine lactone = H+ + Butyrate + homoserine lactone

Names: Acyl-homoserine-lactone acylase; RXN-10043.c; acyl-homoserine-lactone acylase
EC numbers: 3.5.1.97 (acyl-homoserine-lactone acylase)
Source identifiers: ModelSEED rxn13813
MetaNetX MNXR137736
